Members of one enzyme class:

- DNA ligase (ATP). ATP + (deoxyribonucleotide)n-3'-hydroxyl + 5'-phospho-(deoxyribonucleotide)m = (deoxyribonucleotide)n+m + AMP + diphosphate
- DNA ligase (NAD(+)). NAD(+) + (deoxyribonucleotide)n-3'-hydroxyl + 5'-phospho-(deoxyribonucleotide)m = (deoxyribonucleotide)n+m + AMP + beta-nicotinamide D-nucleotide
- RNA ligase (ATP). ATP + (ribonucleotide)n-3'-hydroxyl + 5'-phospho-(ribonucleotide)m = (ribonucleotide)n+m + AMP + diphosphate
- RNA 3'-terminal-phosphate cyclase (ATP). a 3'-end 3'-phospho-ribonucleotide-RNA + ATP = a 3'-end 2',3'-cyclophospho-ribonucleotide-RNA + AMP + diphosphate
- RNA 3'-terminal-phosphate cyclase (GTP). a 3'-end 3'-phospho-ribonucleotide-RNA + GTP = a 3'-end 2',3'-cyclophospho-ribonucleotide-RNA + GMP + diphosphate
- DNA ligase (ATP or NAD(+)). (1) ATP + (deoxyribonucleotide)n-3'-hydroxyl + 5'-phospho-(deoxyribonucleotide)m = (deoxyribonucleotide)n+m + AMP + diphosphate. (2) NAD(+) + (deoxyribonucleotide)n-3'-hydroxyl + 5'-phospho-(deoxyribonucleotide)m = (deoxyribonucleotide)n+m + AMP + beta-nicotinamide D-nucleotide
- DNA ligase (ATP, ADP or GTP). (1) ATP + (deoxyribonucleotide)n-3'-hydroxyl + 5'-phospho-(deoxyribonucleotide)m = (deoxyribonucleotide)n+m + AMP + diphosphate. (2) ADP + (deoxyribonucleotide)n-3'-hydroxyl + 5'-phospho-(deoxyribonucleotide)m = (deoxyribonucleotide)n+m + AMP + phosphate. (3) GTP + (deoxyribonucleotide)n-3'-hydroxyl + 5'-phospho-(deoxyribonucleotide)m = (deoxyribonucleotide)n+m + GMP + diphosphate
- 3'-phosphate/5'-hydroxy nucleic acid ligase. (1) a 3'-end 3'-phospho-ribonucleotide-RNA + a 5'-end dephospho-ribonucleoside-RNA + GTP = a ribonucleotidyl-ribonucleotide-RNA + GMP + diphosphate. (2) a 3'-end 2',3'-cyclophospho-ribonucleotide-RNA + a 5'-end dephospho-ribonucleoside-RNA + GTP + H2O = a ribonucleotidyl-ribonucleotide-RNA + GMP + diphosphate + H(+)
- cyclic 2,3-diphosphoglycerate synthase. (2R)-2,3-bisphosphoglycerate + ATP + H(+) = cyclic (2R)-2,3-bisphosphoglycerate + ADP + phosphate

These make up enzyme class EC 6.5.1.-: Ligases > Forming phosphoric ester bonds > Forming phosphoric ester bonds.
